Pathway figure: Enzymatic synthesis of lipid A in E
Paper: Pathway for lipid A biosynthesis in Arabidopsis thaliana resembling that of Escherichia coli. Chijun Li, et al. Proc Natl Acad Sci U S A. 2011 Jul 12;108(28):11387-11392. PMC3136250, Fig. 1
Possible Homo sapiens genes, matched automatically to the figure's text: PRG4

Caption: Enzymatic synthesis of lipid A in E. coli and evidence for a similar pathway in A. thaliana. The green asterisks indicate that significant orthologs of the E. coli enzymes are present in A. thaliana. These proteins show 27–41% sequence identity over their full-lengths ().
